Left side:
- L-alanylglycine [Ala-Gly zwitterion] (outside): CHEBI:73786; formula C5H10N2O3, charge 0; SMILES C[C@H]([NH3+])C(=O)NCC(=O)[O-]
- ATP [ATP(4−)]: CHEBI:30616; formula C10H12N5O13P3, charge -4; SMILES Nc1ncnc2c1ncn2[C@@H]1O[C@H](COP(=O)([O-])OP(=O)([O-])OP(=O)([O-])[O-])[C@@H](O)[C@H]1O
- H2O [water]: CHEBI:15377; formula H2O, charge 0; SMILES O
Right side:
- L-alanylglycine [Ala-Gly zwitterion] (inside): CHEBI:73786; formula C5H10N2O3, charge 0; SMILES C[C@H]([NH3+])C(=O)NCC(=O)[O-]
- ADP [ADP(3−)]: CHEBI:456216; formula C10H12N5O10P2, charge -3; SMILES Nc1ncnc2c1ncn2[C@@H]1O[C@H](COP(=O)([O-])OP(=O)([O-])[O-])[C@@H](O)[C@H]1O
- phosphate [hydrogenphosphate]: CHEBI:43474; formula HO4P, charge -2; SMILES O=P([O-])([O-])O
- H(+) [hydron]: CHEBI:15378; formula H, charge 1; SMILES [H+]
Reaction SMILES (left to right): C[C@H]([NH3+])C(=O)NCC(=O)[O-].NC1=NC=NC2=C1N=CN2[C@@H]1O[C@H](COP(=O)([O-])OP(=O)([O-])OP(=O)([O-])[O-])[C@@H](O)[C@H]1O.[H]O[H]>>C[C@H]([NH3+])C(=O)NCC(=O)[O-].NC1=NC=NC2=C1N=CN2[C@@H]1O[C@H](COP(=O)([O-])OP(=O)([O-])[O-])[C@@H](O)[C@H]1O.O=P([O-])([O-])O.[H+]
Status: approved, transport across a membrane, chemically balanced.

Literature: PMID:18667554

These participants make up RHEA:36455: L-alanylglycine(out) + ATP + H2O = L-alanylglycine(in) + ADP + phosphate + H(+)
